Ortholog: two-component system, NarL family, sensor histidine kinase ComP
KEGG ortholog K07680
Symbol: comP
EC: 2.7.13.3

## Pathways
- Two-component system (map02020)
- Quorum sensing (map02024)

## Functional classification
- KEGG Orthology (KO) > Brite Hierarchies > Protein families: metabolism > Protein kinases
- KEGG Orthology (KO) > Brite Hierarchies > Protein families: signaling and cellular processes > Two-component system
- Enzymes > 2. Transferases > 2.7  Transferring phosphorus-containing groups > 2.7.13  Protein-histidine kinases > 2.7.13.3  histidine kinase
- Protein kinases > Histidine kinases > NarL family
- Two-component system > NarL family > ComP-ComA (competence)

## Genes in model organisms
- Bacillus subtilis subsp. subtilis 168: comP

## Cross-references
- COG: COG4585
- GO: 0000155

## References
- Comella N and Grossman AD. Conservation of genes and processes controlled by the quorum response in bacteria: characterization of genes controlled by the quorum-sensing transcription factor ComA in Bacillus subtilis. Mol Microbiol 57:1159-74 (2005) doi:10.1111/j.1365-2958.2005.04749.x
